THRA: innate immunity interactions
Curated in InnateDB. Organism: Homo sapiens.

FOXJ1 interacts with THRA (physical association). two hybrid, PMID 21988832
MED1 physically interacts with THRA (physical interaction). pull down, PMID 10891484; far western blotting, PMID 9653119; pull down, PMID 9653119; pull down, PMID 10037764; pull down, PMID 10733574; pull down, PMID 16799563; pull down, PMID 21868449